MVP1, Mvp1p (Saccharomyces cerevisiae S288c)

Lipid-related gene in the LIPID MAPS Proteome Database (LMP007290). Gene ID 855016. UniProt P40959.

Synonyms: -
Alternate names: Mvp1p